A biochemical reaction

## Equation
3alpha,7alpha,12alpha-Trihydroxy-5beta-cholestanoate + ATP + CoA <=> (25R)-3alpha,7alpha,12alpha-Trihydroxy-5beta-cholestan-26-oyl-CoA + AMP + Diphosphate

## Compounds
  ATP (C00002, C10H16N5O13P3)
  CoA (C00010, C21H36N7O16P3S)
  Diphosphate (C00013, H4P2O7)
  AMP (C00020, C10H14N5O7P)
  3alpha,7alpha,12alpha-Trihydroxy-5beta-cholestanoate (C04722, C27H46O5)
  (25R)-3alpha,7alpha,12alpha-Trihydroxy-5beta-cholestan-26-oyl-CoA (C15613, C48H80N7O20P3S)

## Substrate-product pairs
  CoA / (25R)-3alpha,7alpha,12alpha-Trihydroxy-5beta-cholestan-26-oyl-CoA (RC00004)
  3alpha,7alpha,12alpha-Trihydroxy-5beta-cholestanoate / (25R)-3alpha,7alpha,12alpha-Trihydroxy-5beta-cholestan-26-oyl-CoA (RC00137)

## Pathways
  Primary bile acid biosynthesis (map00120)
  Metabolic pathways (map01100)

## Modules
  Bile acid biosynthesis, cholesterol => cholate/chenodeoxycholate (M00104)

Name of this reaction: 3alpha,7alpha,12alpha-trihydroxy-5beta-cholestanoate:CoA ligase (AMP-forming)
KEGG reaction R08733

## Enzymes
  cholate---CoA ligase (EC 6.2.1.7)

## Orthologs
  solute carrier family 27 (fatty acid transporter), member 5 (SLC27A5, FATP5, K08748): human SLC27A5
